Organism: Xanthomonas campestris pv. campestris (strain ATCC 33913 / DSM 3586 / NCPPB 528 / LMG 568 / P 25)

Member: 8-amino-7-oxononanoate synthase, gene bioF (XCC0387), UniProt Q8PDF1, EC 2.3.1.47
  6-carboxyhexanoyl-[ACP] + L-alanine + H(+) = (8S)-8-amino-7-oxononanoate + holo-[ACP] + CO2 [RHEA:42288]
  Cofactors: pyridoxal 5'-phosphate
  Function: Catalyzes the decarboxylative condensation of pimeloyl-[acyl-carrier protein] and L-alanine to produce 8-amino-7-oxononanoate (AON), [acyl-carrier protein], and carbon dioxide.
  Evidence for the pathway: by sequence model
Member: Pimeloyl-[acyl-carrier protein] methyl ester esterase, gene bioH (XCC0385), UniProt Q8PDF3, EC 3.1.1.85
  6-carboxyhexanoyl-[ACP] methyl ester + H2O = 6-carboxyhexanoyl-[ACP] + methanol + H(+) [RHEA:42700]
  Location: Cytoplasm
  Evidence for the pathway: by sequence model

Sub-pathway: biotin from 7,8-diaminononanoate
Step 1 of 2: ATP-dependent dethiobiotin synthetase BioD, gene bioD (XCC0587), UniProt Q8PCW4, EC 6.3.3.3
  (7R,8S)-7,8-diammoniononanoate + CO2 + ATP = (4R,5S)-dethiobiotin + ADP + phosphate + 3 H(+) [RHEA:15805]
  Cofactors: Mg(2+)
  Location: Cytoplasm
  Function: Catalyzes a mechanistically unusual reaction, the ATP-dependent insertion of CO2 between the N7 and N8 nitrogen atoms of 7,8-diaminopelargonic acid (DAPA, also called 7,8-diammoniononanoate) to form a ureido ring.
  Evidence for the pathway: by sequence model
Step 2 of 2: Biotin synthase, gene bioB (XCC0388), UniProt Q8PDF0, EC 2.8.1.6
  (4R,5S)-dethiobiotin + (sulfur carrier)-SH + 2 reduced [2Fe-2S]-[ferredoxin] + 2 S-adenosyl-L-methionine = (sulfur carrier)-H + biotin + 2 5'-deoxyadenosine + 2 L-methionine + 2 oxidized [2Fe-2S]-[ferredoxin] [RHEA:22060]
  Cofactors: [4Fe-4S] cluster, [2Fe-2S] cluster
  Evidence for the pathway: by sequence model

Pathway: biotin biosynthesis (cofactor biosynthesis) in Xanthomonas campestris pv. campestris (strain ATCC 33913 / DSM 3586 / NCPPB 528 / LMG 568 / P 25).
